Pathway figure: Adenovirus-directed innate immunity through nuclear factor kappa-light-chain-enhancer of activated B cells (NFKB)
Paper: New Insights to Adenovirus-Directed Innate Immunity in Respiratory Epithelial Cells. Cathleen R. Carlin. Microorganisms. 2019 Aug;7(8):216. PMC6723309, Figure 1
Possible Homo sapiens genes, matched automatically to the figure's text: TNF, CXCR2, CXCR1, CGAS, TLR4, IRF3, EGFR

Caption: Adenovirus-directed innate immunity through nuclear factor kappa-light-chain-enhancer of activated B cells (NFκB). (a) Adenovirus induces host cell secretion of IL-8 (1), which regulates epithelial polarity of CarEx8 (2) and αV integrins (3), allowing adenovirus entry from apical surface of respiratory epithelial cells. (b) Host cell receptor binding also unmasks the viral membrane lytic protein-VI (green triangle), which activates a membrane repair system leading to the generation of plasma membrane ceramide lipids (4). Ceramides promote virus internalization and endosomal membrane penetration (5). Viral cell entry is also enhanced by elevated levels of autophagy via hypothetical mechanisms discussed in the text (6). (c) Adenovirus binding to host cell receptors elicits a first wave of NFκB activity (7). Endosomal penetration also contributes to NFκB activity through a cGAS-STING cytosolic DNA sensing pathway (8), and a p38-MAPK signaling cascade capable of activating EGFR (EGF receptor) stress responses (9). (d) In this review we discuss evidence suggesting that E3-RIDα regulates NFkB activity occurring downstream of TNF-α, by antagonizing stress-induced EGFR signaling in endosomes (10), and promoting post-internalization TNFR1 sorting to lysosomes (11); and downstream of LPS, by limiting cholesterol-dependent TLR4 signaling from endosomes (12).
